# 3-[(1R,2S,5R,6S)-5-Hydroxy-7-oxabicyclo[4.1.0]heptan-2-yl]-2-oxopropanoate + L-Phenylalanine <=> L-Dihydroanticapsin + Phenylpyruvate
KEGG reaction R11068

## Equation
3-[(1R,2S,5R,6S)-5-Hydroxy-7-oxabicyclo[4.1.0]heptan-2-yl]-2-oxopropanoate + L-Phenylalanine <=> L-Dihydroanticapsin + Phenylpyruvate

## Compounds
- L-Phenylalanine (C00079, C9H11NO2)
- Phenylpyruvate (C00166, C9H8O3)
- L-Dihydroanticapsin (C20940, C9H15NO4)
- 3-[(1R,2S,5R,6S)-5-Hydroxy-7-oxabicyclo[4.1.0]heptan-2-yl]-2-oxopropanoate (C21087, C9H12O5)

## Substrate-product pairs
- L-Phenylalanine / Phenylpyruvate (RC00006)
- L-Dihydroanticapsin / 3-[(1R,2S,5R,6S)-5-Hydroxy-7-oxabicyclo[4.1.0]heptan-2-yl]-2-oxopropanoate (RC00006)

## Pathways
- Biosynthesis of various antibiotics (map00998)
- Metabolic pathways (map01100)
- Biosynthesis of secondary metabolites (map01110)

## Modules
- Bacilysin biosynthesis, prephenate => bacilysin (M00787)

## Orthologs
- bacilysin biosynthesis transaminase BacF (bacF, K19549)
